egfl7 (ZFIN:ZDB-GENE-040429-2)
Organism: Danio rerio
Type: Gene Ontology causal activity model

Annotated activities:
- egfl7 acts causally upstream of or within vasculogenesis [PMID 18300411]